OVGP1: pathway-derived functional interactions
Reactome functional interaction network. Organism: Homo sapiens.

OVGP1 is acted on by [expression control] PGR.
OVGP1 is functionally linked, without direction, to [same complex, shared input] ADAM2, ADAM20, ADAM21, ADAM30, B4GALT1.
OVGP1 is functionally linked, without direction, to [same complex] ZP1, ZP2, ZP3, ZP4.